Caption: There are certain proteins which function as transcription factor and on activation (by stress or infection) move into the nucleus. Nuclear localization of such proteins further regulates the genes that play a role in apoptosis and cell cycle progression. We propose that NES of 9b may remain unexposed until it binds to the nuclear proteins (represented as ‘nuclear protein’ = ‘X’). Our preliminary data shows that 9b binds with the nuclear proteins (). This interaction may be exposing NES of 9b leading to the export of ‘X’ proteins along with 9b using Crm1 dependent pathway. This event may stop host cell response against stress caused by the viral infection.
Paper: SARS-CoV 9b Protein Diffuses into Nucleus, Undergoes Active Crm1 Mediated Nucleocytoplasmic Export and Triggers Apoptosis When Retained in the Nucleus. Kulbhushan Sharma, et al. PLoS One. 2011;6(5):e19436. PMC3103500, Figure 8
Pathway figure: SARS-CoV 9b Protein Diffuses into Nucleus, Undergoes Active Crm1 Mediated Nucleocytoplasmic Export and Triggers Apoptosis When Retained in the Nucleus
